RHEA:87839: L-cysteinolate + NAD(+) = L-cysteinal + NADH + H(+)

Left side:
- L-cysteinolate [L-cysteinolate zwitterion]: CHEBI:747587; formula C3H9NO4S, charge 0
- NAD(+) [NAD(1−)]: CHEBI:57540; formula C21H26N7O14P2, charge -1; SMILES NC(=O)c1ccc[n+]([C@@H]2O[C@H](COP(=O)([O-])OP(=O)([O-])OC[C@H]3O[C@@H](n4cnc5c(N)ncnc54)[C@H](O)[C@@H]3O)[C@@H](O)[C@H]2O)c1
Right side:
- L-cysteinal [L-cysteinal zwitterion]: CHEBI:747590; formula C3H7NO4S, charge 0
- NADH [NADH(2−)]: CHEBI:57945; formula C21H27N7O14P2, charge -2; SMILES NC(=O)C1=CN([C@@H]2O[C@H](COP(=O)([O-])OP(=O)([O-])OC[C@H]3O[C@@H](n4cnc5c(N)ncnc54)[C@H](O)[C@@H]3O)[C@@H](O)[C@H]2O)C=CC1
- H(+) [hydron]: CHEBI:15378; formula H, charge 1; SMILES [H+]
Status: approved, chemically balanced.
Cross-references: MetaCyc RXN-25870
Comment: RHEA:87839 part of RHEA:87203

Literature: PMID:41404639, PMID:41391761
